EC 1.3.3.4: protoporphyrinogen oxidase (BRENDA) (part 3 of 11)
kcat in Homo sapiens: 0.00333 s-1 for protoporphyrinogen-IX (below 0.2/min, R59W mutant enzyme) [Meissner 1996]; 0.175 s-1 for protoporphyrinogen-IX (wild type enzyme) [Meissner 1996]; 0.175 s-1 for protoporphyrinogen-IX [Dailey 1996a, Dailey 1997]; 0.04 s-1 for protoporphyrinogen-IX (recombinant mutant R59W, pH 8.2) [Maneli 2003]; 0.15 s-1 for protoporphyrinogen-IX (recombinant mutant R59I, pH 8.2) [Maneli 2003]; 0.17 s-1 for protoporphyrinogen-IX (recombinant mutant R59S, pH 8.2) [Maneli 2003]; 0.53 s-1 for protoporphyrinogen-IX (recombinant mutant Y348, pH 7.8) [Maneli 2003]; 1.02 s-1 for protoporphyrinogen-IX (recombinant mutant R168C, pH 8.2) [Maneli 2003]; 2.57 s-1 for protoporphyrinogen-IX (recombinant mutant R59K, pH 8.2) [Maneli 2003]; 3.9 s-1 for protoporphyrinogen-IX (recombinant mutant G14A, pH 8.2) [Maneli 2003]; 5.95 s-1 for protoporphyrinogen-IX (recombinant wild-type enzyme, pH 8.2) [Maneli 2003]; 0.0062 s-1 for protoporphyrinogen IX (pH 7.4, temperature not specified in the publication, mutant G169A) [Hao 2013a, Hao 2013b]; 0.0303 s-1 for protoporphyrinogen IX (pH 7.4, temperature not specified in the publication, mutant L166N) [Hao 2013a, Hao 2013b]; 0.05 s-1 for protoporphyrinogen IX (pH 7.4, temperature not specified in the publication, wild-type enzyme) [Hao 2013a]; 0.055 s-1 for protoporphyrinogen IX (pH 7.4, temperature not specified in the publication, mutant R168S) [Hao 2013a]; 0.073 s-1 for protoporphyrinogen IX (pH 7.4, temperature not specified in the publication, mutant F331A) [Hao 2013a]; 0.128 s-1 for protoporphyrinogen IX (pH 7.4, temperature not specified in the publication, mutant V170T) [Hao 2013a]; 0.151 s-1 for protoporphyrinogen IX (pH 7.4, temperature not specified in the publication, mutant F331T) [Hao 2013a]; 0.155 s-1 for protoporphyrinogen IX (pH 7.4, temperature not specified in the publication, mutant M368Q) [Hao 2013a]; 0.236 s-1 for protoporphyrinogen IX (pH 7.4, temperature not specified in the publication, mutant M368K) [Hao 2013a]; 0.853 s-1 for protoporphyrinogen IX (pH 7.4, temperature not specified in the publication, mutant L334V) [Hao 2013a]; 1.273 s-1 for protoporphyrinogen IX (pH 7.4, temperature not specified in the publication, mutant R97G) [Hao 2013a, Hao 2013b]; 0.0495 s-1 for protoporphyrinogen IX (pH 7.4, temperature not specified in the publication, wild-type enzyme) [Hao 2013b]; 0.0553 s-1 for protoporphyrinogen IX (pH 7.4, temperature not specified in the publication, mutant R168S) [Hao 2013b]
kcat in Homo sapiens: 0.0727 s-1 for protoporphyrinogen IX (pH 7.4, temperature not specified in the publication, mutant F331A) [Hao 2013b]; 0.1283 s-1 for protoporphyrinogen IX (pH 7.4, temperature not specified in the publication, mutant V170T) [Hao 2013b]; 0.1513 s-1 for protoporphyrinogen IX (pH 7.4, temperature not specified in the publication, mutant F331T) [Hao 2013b]; 0.1548 s-1 for protoporphyrinogen IX (pH 7.4, temperature not specified in the publication, mutant M368Q) [Hao 2013b]; 0.2362 s-1 for protoporphyrinogen IX (pH 7.4, temperature not specified in the publication, mutant M368K) [Hao 2013b]; 0.8532 s-1 for protoporphyrinogen IX (pH 7.4, temperature not specified in the publication, mutant L334V) [Hao 2013b]; 0.012 s-1 for protoporphyrinogen IX (mutant enzyme D349R, at pH 7.4 and 25°C) [Wang 2021a]; 0.023 s-1 for protoporphyrinogen IX (mutant enzyme D349A, at pH 7.4 and 25°C) [Wang 2021a]; 0.07 s-1 for protoporphyrinogen IX (mutant enzyme R59A, at pH 7.4 and 25°C) [Wang 2021a]; 0.092 s-1 for protoporphyrinogen IX (mutant enzyme R59E, at pH 7.4 and 25°C) [Wang 2021a]; 0.145 s-1 for protoporphyrinogen IX (mutant enzyme D349E, at pH 7.4 and 25°C) [Wang 2021a]; 0.155 s-1 for protoporphyrinogen IX (mutant enzyme T366A, at pH 7.4 and 25°C) [Wang 2021a]; 0.192 s-1 for protoporphyrinogen IX (wild type enzyme, at pH 7.4 and 25°C) [Wang 2021a]; 0.21 s-1 for protoporphyrinogen IX (mutant enzyme R59K, at pH 7.4 and 25°C) [Wang 2021a]
kcat/KM in Homo sapiens: 2.81 mM-1 s-1 for protoporphyrinogen IX (pH 7.4, temperature not specified in the publication, mutant G169A) [Hao 2013a]; 4.87 mM-1 s-1 for protoporphyrinogen IX (pH 7.4, temperature not specified in the publication, mutant R168S) [Hao 2013a]; 5.94 mM-1 s-1 for protoporphyrinogen IX (pH 7.4, temperature not specified in the publication, mutant L166N) [Hao 2013a]; 11.06 mM-1 s-1 for protoporphyrinogen IX (pH 7.4, temperature not specified in the publication, mutant F331A) [Hao 2013a]; 11.7 mM-1 s-1 for protoporphyrinogen IX (pH 7.4, temperature not specified in the publication, mutant M368Q) [Hao 2013a]; 23.8 mM-1 s-1 for protoporphyrinogen IX (pH 7.4, temperature not specified in the publication, wild-type enzyme) [Hao 2013a]; 42.14 mM-1 s-1 for protoporphyrinogen IX (pH 7.4, temperature not specified in the publication, mutant M368K) [Hao 2013a]; 42.66 mM-1 s-1 for protoporphyrinogen IX (pH 7.4, temperature not specified in the publication, mutant V170T) [Hao 2013a]; 50 mM-1 s-1 for protoporphyrinogen IX (pH 7.4, temperature not specified in the publication, mutant F331T) [Hao 2013a]; 64.95 mM-1 s-1 for protoporphyrinogen IX (pH 7.4, temperature not specified in the publication, mutant R97G) [Hao 2013a]; 120.1 mM-1 s-1 for protoporphyrinogen IX (pH 7.4, temperature not specified in the publication, mutant L334V) [Hao 2013a]; 3.4 mM-1 s-1 for protoporphyrinogen IX (mutant enzyme D349R, at pH 7.4 and 25°C) [Wang 2021a]; 11 mM-1 s-1 for protoporphyrinogen IX (mutant enzyme D349A, at pH 7.4 and 25°C) [Wang 2021a]; 31 mM-1 s-1 for protoporphyrinogen IX (mutant enzyme R59E, at pH 7.4 and 25°C) [Wang 2021a]; 60.2 mM-1 s-1 for protoporphyrinogen IX (mutant enzyme R59A, at pH 7.4 and 25°C) [Wang 2021a]; 87.9 mM-1 s-1 for protoporphyrinogen IX (mutant enzyme T366A, at pH 7.4 and 25°C) [Wang 2021a]; 112.5 mM-1 s-1 for protoporphyrinogen IX (mutant enzyme R59K, at pH 7.4 and 25°C) [Wang 2021a]; 115.7 mM-1 s-1 for protoporphyrinogen IX (mutant enzyme D349E, at pH 7.4 and 25°C) [Wang 2021a]; 136.4 mM-1 s-1 for protoporphyrinogen IX (wild type enzyme, at pH 7.4 and 25°C) [Wang 2021a]
Specific activity in Homo sapiens: 0.62 µmol/min/mg (recombinant mutant Y348C) [Maneli 2003]; 1.26 µmol/min/mg (recombinant mutant R168C) [Maneli 2003]; 2.69 µmol/min/mg (recombinant mutant R59K) [Maneli 2003]; 3.04 µmol/min/mg (recombinant mutant G14A) [Maneli 2003]; 7.15 µmol/min/mg (recombinant wild-type enzyme) [Maneli 2003]; activity of mutant enzymes, overview [Morgan 2002]; 0.0023 µmol/min/mg (recombinant wild-type enzyme) [Morgan 2002]
Function in Homo sapiens: malfunction (partial PPO deficiency in humans causes an inherited disease known as variegated porphyria characterized by cutaneous photosensitivity and the propensity to develop acute neurovisceral crisis) [Zhang 2009]; metabolism (protoporphyrinogen oxidase is the last common enzyme in the biosynthetic pathway leading to heme synthesis) [Zhang 2009]; metabolism (the enzyme catalyzes the penultimate step in the heme biosynthesis) [Corrigall 2009]; malfunction (inhibition or functional loss of PPO results in the accumulation of protogen, which can be spontaneously oxidized to proto by oxygen. As a photosensitizer, in the presence of light, proto can further induce the production of singlet oxygen, causing lipid peroxidation and cell death) [Hao 2013a]; metabolism (protoporphyrinogen IX oxidase is an essential enzyme catalyzing the last common step in the pathway leading to heme biosynthesis) [Hao 2013a]; substrate binding model, molecular docking studies, overview. The protogen is surrounded by R97, L166, R168, G169, V170, F331, L334, M368, and FAD in hPPO. Ring A of protogen interacts with R168 and is kept in position by hydrophobic interaction with M368. Ring B of protogen is sandwiched between hPPO residue V170 and FAD [Hao 2013a]; malfunction (antioxidants restore protoporphyrinogen oxidase in variegate porphyria patients showing accumulation of heme precursors and a low rate of heme biosynthesis. Lymphocytes from variegate porphyria patients show reduced PPOX expression and present a greater susceptibility to producing H2O2 and impaired H2O2 detoxifying mechanisms. Supplementation with vitamins E and C restores PPOX expression in variegate porphyria patients and enhances glutathione reductase (GRd) and superoxide dismutase (SOD) activities. Phenotype, overview) [Ferrer 2013]; metabolism (protoporphyrinogen IX oxidase is an essential enzyme catalyzing the last common step in the pathway leading to heme and chlorophyll biosynthesis) [Hao 2013b]
Expression in Homo sapiens: up-regulated (antioxidant vitamins increase PPOX expression in variegate porphyria patients) [Ferrer 2013]
Localisation in Homo sapiens: mitochondrion [Poulson 1976, Davids 2006]; mitochondrion (membrane bound) [Camadro 1985]; mitochondrial inner membrane [Maneli 2003]; mitochondrial inner membrane (analysis of mitochondrial targeting sequences of wild-type and mutant enzymes, overview) [von und zu Fraunberg 2002]; mitochondrion (PPO is localized in human mitochondria, but is not found in mitochondria when expressed in rice leaves) [Jung 2008b]
Source tissue in Homo sapiens: fibroblast [Poulson 1976]; liver [Poulson 1976, Camadro 1985, Corrigall 2009]; placenta [Dailey 1996a, Dailey 1997]; erythroid cell [de Vooght 2008]; HeLa cell [de Vooght 2008]; Hep-G2 cell [de Vooght 2008]; K-562 cell [de Vooght 2008]; U-937 cell [de Vooght 2008]; bone marrow [Corrigall 2009]; hepatocyte [Corrigall 2009]; lung [Corrigall 2009]; immunohistochemic determination of tissue distribution, overview [Corrigall 2009]; peribronchial gland (serous cells) [Corrigall 2009]; renal tubule [Corrigall 2009]; small intestine [Corrigall 2009]; stomach (parietal cells) [Corrigall 2009]; testis (interstitial cells) [Corrigall 2009]; lymphocyte (from healthy women and porphyria (VP) patient women, enzyme PPOX activity is reduced in the latter) [Ferrer 2013]
Post-translational modification in Homo sapiens: analysis of mitochondrial targeting sequences of wild-type and mutant enzymes, overview [von und zu Fraunberg 2002]
Variants in Homo sapiens: R59W (significantly decreased activity, causes variagate porphyria) [Meissner 1996]; A433P (reduced activity) [Dailey 1997]; R168C (reduced activity) [Dailey 1997]; R59W (reducued activity, lacks FAD-cofactor) [Dailey 1997]; G11A (site-directed mutagenesis, 0.02% activity compared to the wild-type enzyme) [Maneli 2003]; G14A (site-directed mutagenesis, 42.6% activity compared to the wild-type enzyme) [Maneli 2003]; G9A (site-directed mutagenesis, 0.52% activity compared to the wild-type enzyme) [Maneli 2003]; H20P (site-directed mutagenesis, 0.16% activity compared to the wild-type enzyme) [Maneli 2003]; identification of several mutations of the enzyme encoding gene, responsible for variegate porphyria, overview [Maneli 2003]; R168C (site-directed mutagenesis, 17.5% activity compared to the wild-type enzyme) [Maneli 2003]; R59I (site-directed mutagenesis, 1.5% activity compared to the wild-type enzyme) [Maneli 2003]; R59K (site-directed mutagenesis, 37.6% activity compared to the wild-type enzyme) [Maneli 2003]; R59S (site-directed mutagenesis, 2.6% activity compared to the wild-type enzyme) [Maneli 2003]; R59W (site-directed mutagenesis, 0.28% activity compared to the wild-type enzyme, highly reduced FAD binding) [Maneli 2003]; Y348C (site-directed mutagenesis, 8.6% activity compared to the wild-type enzyme) [Maneli 2003]; A172V (site-directed mutagenesis, 99.8% reduced activity compared to the wild-type enzyme, 99% complementation of enzyme-deficient Escherichia coli strain SAS38X) [Morgan 2002]; D143V (site-directed mutagenesis, 99.6% reduced activity compared to the wild-type enzyme, 89% complementation of enzyme-deficient Escherichia coli strain SAS38X) [Morgan 2002]; del281H (site-directed mutagenesis, inactive mutant, no complementation of enzyme-deficient Escherichia coli strain SAS38X) [Morgan 2002]; G232R (site-directed mutagenesis, inactive mutant, no complementation of enzyme-deficient Escherichia coli strain SAS38X) [Morgan 2002]; G40E (site-directed mutagenesis, inactive mutant, no complementation of enzyme-deficient Escherichia coli strain SAS38X) [Morgan 2002]; G453R (site-directed mutagenesis, nearly inactive mutant, but 89% complementation of enzyme-deficient Escherichia coli strain SAS38X) [Morgan 2002]; G453V (site-directed mutagenesis, inactive mutant, no complementation of enzyme-deficient Escherichia coli strain SAS38X) [Morgan 2002]; L154P (site-directed mutagenesis, 99.6% reduced activity compared to the wild-type enzyme, 93% complementation of enzyme-deficient Escherichia coli strain SAS38X) [Morgan 2002]
Variants in Homo sapiens: L15F (site-directed mutagenesis, 97.4% reduced activity compared to the wild-type enzyme, 49% complementation of enzyme-deficient Escherichia coli strain SAS38X) [Morgan 2002]; L295P (site-directed mutagenesis, inactive mutant, no complementation of enzyme-deficient Escherichia coli strain SAS38X) [Morgan 2002]; L444P (site-directed mutagenesis, inactive mutant, no complementation of enzyme-deficient Escherichia coli strain SAS38X) [Morgan 2002]; L73P (site-directed mutagenesis, 97.6% reduced activity compared to the wild-type enzyme, complete complementation of enzyme-deficient Escherichia coli strain SAS38X) [Morgan 2002]; L85P (site-directed mutagenesis, inactive mutant, no complementation of enzyme-deficient Escherichia coli strain SAS38X) [Morgan 2002]; R152C (site-directed mutagenesis, 99.4% reduced activity compared to the wild-type enzyme, 86% complementation of enzyme-deficient Escherichia coli strain SAS38X) [Morgan 2002]; R168H (site-directed mutagenesis, 99.8% reduced activity compared to the wild-type enzyme, 68% complementation of enzyme-deficient Escherichia coli strain SAS38X) [Morgan 2002]; R38P (site-directed mutagenesis, 99.2% reduced activity compared to the wild-type enzyme, 59% complementation of enzyme-deficient Escherichia coli strain SAS38X) [Morgan 2002]; S350P (site-directed mutagenesis, inactive mutant, no complementation of enzyme-deficient Escherichia coli strain SAS38X) [Morgan 2002]; V158M (site-directed mutagenesis, 91.8% reduced activity compared to the wild-type enzyme, 97% complementation of enzyme-deficient Escherichia coli strain SAS38X) [Morgan 2002]; V282D (site-directed mutagenesis, inactive mutant, no complementation of enzyme-deficient Escherichia coli strain SAS38X) [Morgan 2002]; V290L (site-directed mutagenesis, 98.8% reduced activity compared to the wild-type enzyme, 93% complementation of enzyme-deficient Escherichia coli strain SAS38X) [Morgan 2002]; V335G (site-directed mutagenesis, inactive mutant, no complementation of enzyme-deficient Escherichia coli strain SAS38X) [Morgan 2002]; V84G (site-directed mutagenesis, 99.8% reduced activity compared to the wild-type enzyme, 88% complementation of enzyme-deficient Escherichia coli strain SAS38X) [Morgan 2002]; I12T (naturally occurring mutation in a finnish variegate porphyria patient, genotype-phenotype analysis, highly reduced activity) [von und zu Fraunberg 2002]; L401F (naturally occurring mutation in a finnish variegate porphyria patient, genotype-phenotype analysis, inactive mutant) [von und zu Fraunberg 2002]
Variants in Homo sapiens: construction of frameshift, deletion and insertion mutants, construction of N-terminally truncated mutants, determination of subcellular localization in expressing COS-1 cells, genotype-phenotype analysis of naturally occurring mutations in a finnish variegate porphyria patients, overview [von und zu Fraunberg 2002]; R152C (naturally occurring mutation in a finnish variegate porphyria patient, genotype-phenotype analysis, highly reduced activity) [von und zu Fraunberg 2002]; I283N (naturally occurring mutation involved in pathology of variegate porphyria) [D'Amato 2003]; identification of 9 mutation, including nonsense and deletion mutations, in the enzyme-encoding gene PPOX in italian population, mutations are associated with variegate porphyria, VP [D'Amato 2003]; H20A (targets the mitochondrion) [Davids 2006]; H20E (targets the mitochondrion) [Davids 2006]; H20G (targets the mitochondrion) [Davids 2006]; H20K (targets the mitochondrion) [Davids 2006]; H20P (abolishes mitochondrial targeting, presumably through disruption of the protoporphyrinogen oxidase alpha-helix) [Davids 2006]; H20S (targets the mitochondrion) [Davids 2006]; constructs with reduction to 12 residues (PPOX12-GFP) and then subsequent increases to 14 (PPOX14-GFP), 15 (PPOX15-GFP) and 16 (PPOX16-GFP) residue constructs, lead to an abolition of mitochondrial targeting, however, a 17-residue construct (PPOX17-GFP) does effect mitochondrial targeting [Davids 2006]; R168C (targets the mitochondrion) [Davids 2006]; R59W (targets the mitochondrion) [Davids 2006]; detection of a naturally mutation designated 1082-1083insC in the Swiss population that is responsible for the variegate porphyria, an autosomal dominant genetic defectand one of the acute hepatic porphyrias, overview [Van Tuyll Van Serooskerke 2009]; F331A (site-directed mutagenesis of ring A, the mutant shows decreased activity compared to the wild-type enzyme) [Hao 2013a]; F331T (site-directed mutagenesis of ring A, the mutant shows increased activity compared to the wild-type enzyme) [Hao 2013a]; G169A (site-directed mutagenesis of ring C, the mutant shows decreased activity compared to the wild-type enzyme) [Hao 2013a]; L166N (site-directed mutagenesis of ring C, the mutant shows decreased activity compared to the wild-type enzyme) [Hao 2013a]; L334V (site-directed mutagenesis of ring A, the mutant shows highly increased activity compared to the wild-type enzyme) [Hao 2013a]; M368K (site-directed mutagenesis of ring A, the mutant shows increased activity compared to the wild-type enzyme) [Hao 2013a]
Variants in Homo sapiens: M368Q (site-directed mutagenesis of ring A, the mutant shows decreased activity compared to the wild-type enzyme) [Hao 2013a]; R168S (site-directed mutagenesis of ring A, the mutant shows decreased activity compared to the wild-type enzyme) [Hao 2013a]; R97G (site-directed mutagenesis of ring A, the mutant shows increased activity compared to the wild-type enzyme) [Hao 2013a]; V170T (site-directed mutagenesis of ring B, the mutant shows increased activity compared to the wild-type enzyme) [Hao 2013a]; computational mutation scanning of enzyme PPO [Hao 2014]; F331A (site-directed mutagenesis, calculation of free binding energy shifts) [Hao 2013b]; F331T (site-directed mutagenesis, calculation of free binding energy shifts) [Hao 2013b]; G169A (site-directed mutagenesis, calculation of free binding energy shifts) [Hao 2013b]; L166N (site-directed mutagenesis, calculation of free binding energy shifts) [Hao 2013b]; L334V (site-directed mutagenesis, calculation of free binding energy shifts) [Hao 2013b]; M368K (site-directed mutagenesis, calculation of free binding energy shifts) [Hao 2013b]; M368Q (site-directed mutagenesis, calculation of free binding energy shifts) [Hao 2013b]; R168S (site-directed mutagenesis, calculation of free binding energy shifts) [Hao 2013b]; R97G (site-directed mutagenesis, calculation of free binding energy shifts) [Hao 2013b]; V170T (site-directed mutagenesis, calculation of free binding energy shifts) [Hao 2013b]; D349A (the mutant enzyme maintains 8.05% of wild type activity) [Wang 2021a]; D349E (the mutant enzyme maintains 84.78% of wild type activity) [Wang 2021a]; D349R (the mutant enzyme maintains 2.48% of wild type activity) [Wang 2021a]; R59A (the mutant enzyme maintains 44.13% of wild type activity) [Wang 2021a]; R59E (the mutant enzyme maintains 22.72% of wild type activity) [Wang 2021a]; R59K (the mutant enzyme maintains 82.46% of wild type activity) [Wang 2021a]; R59W (the mutation dramatically decreases the activity of the enzyme) [Wang 2021a]; T366A (the mutant enzyme maintains 65.45% of wild type activity) [Wang 2021a]
Subunits in Homo sapiens: dimer (2 * 51000, SDS-PAGE, gel filtration) [Dailey 1996a]; dimer (2 * 51000 calculated MW, gel filtration) [Dailey 1997]; x * 51000, SDS-PAGE [Maneli 2003]; secondary structure analysis, wild-type and mutant enzymes, structure/function relationship mutant R59W [Maneli 2003]; dimer (2 * 51000, SDS-PAGE) [Morgan 2002]
Molecular weight in Homo sapiens: 32000 Da (gel filtration) [Camadro 1985]; 51000 Da (SDS-PAGE) [Dailey 1996a, Jung 2008b]; 100000 Da (gel filtration) [Dailey 1996a, Dailey 1997]; 51000 Da (calculated from amino acid sequence) [Dailey 1997]; 51000 Da (x * 51000, SDS-PAGE) [Maneli 2003]; 51000 Da (2 * 51000, SDS-PAGE) [Morgan 2002]
pH optimum in Homo sapiens: 7.2 [Camadro 1985]; 7.8 (mutant Y348C) [Maneli 2003]; 8.2 (except for mutant Y348C) [Maneli 2003]; 7.4 (assay at) [Jiang 2010, Hao 2013a, Ferrer 2013, Hao 2013b]; 7.5 (assay at) [Jiang 2011]
Temperature optimum in Homo sapiens: 22 °C (assay at room temperature) [Jiang 2011]; 37 °C (assay at) [Ferrer 2013]
Thermal stability in Homo sapiens: 40 °C (recombinant wild-type and mutants, stable at) [Maneli 2003]; 47.6 °C (50% inactivation of mutant R168C) [Maneli 2003]; 50.2 °C (50% inactivation of mutant Y348C) [Maneli 2003]; 53 °C (50% inactivation of mutant R59W) [Maneli 2003]; 54.2 °C (50% inactivation of mutant R59I) [Maneli 2003]; 56.3 °C (50% inactivation of mutant R59K) [Maneli 2003]; 56.8 °C (50% inactivation of recombinant wild-type enzyme) [Maneli 2003]; 57 °C (50% inactivation of mutant G14A) [Maneli 2003]; 60.3 °C (50% inactivation of mutant R59S) [Maneli 2003]
Stability in Homo sapiens: dithiothreitol stabilizes better than glutathione [Camadro 1985]
Storage in Homo sapiens: 4°C, stable for days, slow proteolysis [Dailey 1996a, Dailey 1997]
Crystal structure in Homo sapiens: crystal structure analysis [Hao 2013a]
Cloning in Homo sapiens: in Escherichia coli, His-tag inserted for purification [Dailey 1996a, Dailey 1997]; in Escherichia coli [Birchfield 1998]; expression of wild-type and mutant enzymes in Escherichia coli strain JM109 [Maneli 2003]; expression of wild-type and mutant enzymes in Escherichia coli enzyme-deficient strain SAS38X which is not able to grow without exogenously added heme, complementation study, comparison of missense mutations in the human PPOX gene with the equivalent positions of other species' genes [Morgan 2002]; DNA and amino acid sequence determination and analysis, expression of wild-type and mutant enzymes in Escherichia coli and as GFP-fusion proteins in COS-1 cells [von und zu Fraunberg 2002]; gene PPOX, genetic analysis of variegate porphyria, VP, an acute hepatic porphyria, in Italy [D'Amato 2003]; overexpression in Escherichia coli JM109 cells [Shepherd 2005]; wild-type and mutant cDNAs cloned into the pEGFP-N1 vector and transiently transfected into HepG2 cells [Davids 2006]; expressed in Oryza sativa chloroplasts [Jung 2008b]; expression of the His-tagged enzyme in Escherichia coli strain JM109 [Jiang 2010]; gene PPOX, relative real-time RT-PCR enzyme expression analysis [Ferrer 2013]; expressed in Escherichia coli BL21(DE3)pLysS cells [Wang 2021a]; expressed in Escherichia coli JM109 cells [Jakubek 2021]
Purification in Homo sapiens: cloned enzyme [Dailey 1996a, Dailey 1997, Birchfield 1998]; recombinant wild-type and mutant enzymes from Escherichia coli strain JM109, to homogeneity [Maneli 2003]; by gel filtration [Shepherd 2005]; recombinant His-tagged enzyme from Escherichia coli strain JM109 by nickel affinity chromatography [Jiang 2010]; Ni-NTA column chromatography [Wang 2021a]; Ni-NTA column chromatography and Superdex 200 gel filtration [Jakubek 2021]
Renaturation in Homo sapiens: renaturation and refolding after thermal denaturation and unfolding at 75°C by cooling to 15°C, pH 7.2 [Maneli 2003]
Application in Homo sapiens: analysis (advantages of the continuous spectrofluorimetric assay over the discontinuous assay is of importance for both the kinetic characterization of recombinant PPOs and the detection of low concentrations of this enzyme in biological samples, may be useful for assessing diminished PPO activities in variegate porphyria patient samples) [Shepherd 2005]; medicine (variegate porphyria resulting from a deficiency in protoporphyrinogen oxidase) [Davids 2006]; diagnostics (detection of the naturally occuring 1082-1083insC mutation in the PPOX gene is a genetic marker for variegate porphyria in humans) [Van Tuyll Van Serooskerke 2009]; agriculture (the enzyme is a herbicidal target) [Jiang 2011]
Names used in Homo sapiens: PPOX [Maneli 2003, Morgan 2002, von und zu Fraunberg 2002, Davids 2006, Van Tuyll Van Serooskerke 2009, Ferrer 2013]; PPO [Shepherd 2005, Jung 2008b, Zhang 2009, Zhang 2010, Jiang 2010, Zuo 2012, Hao 2013a, Hao 2014, Hao 2013b, Wang 2021a, Barker 2020]; PPOX (heme synthesis enzyme) [de Vooght 2008]; protoporphyrinogen IX oxidase [Jung 2008b, Hao 2013a, Hao 2013b, Wang 2021a]; protoporphyrinogen oxidase [Zhang 2009, Barker 2020, Jakubek 2021]; protox [Zuo 2012]; hPPO [Hao 2013b]

References:
[Poulson 1976] Poulson, R. The enzymic conversion of protoporphyrinogen IX to protoporphyrin IX in mammalian mitochondria (1976), J. Biol. Chem., 251, 3730-3733.
[Camadro 1985] Camadro, J.M.; Abraham, N.G.; Levere, R.D. Kinetic properties of the membrane-bound human liver mitochondrial protoporphyrinogen oxidase (1985), Arch. Biochem. Biophys., 242, 206-212.
[Meissner 1996] Meissner, P.N.; Dailey, T.A.; Hift, R.J.; Ziman, M.; Corrigall, A.V.; Roberts, A.G.; Meissner, D.M.; Kirsch, R.E.; Dailey, H.A. A R59W mutation in human protoporphyrinogen oxidase results in decreased enzyme activity and is prevalent in South Africans with variegate porphyria (1996), Nature Genet., 13, 95-97.
[Dailey 1996a] Dailey, T.A.; Dailey, H.A. Human protoporphyrinogen oxidase: Expression, purification, and characterization of the cloned enzyme (1996), Protein Sci., 5, 98-105.
[Dailey 1997] Dailey, H.A.; Dailey, T.A. Characteristics of human protoporphyrinogen oxidase in controls and variegate porphyrias (1997), Cell. Mol. Biol., 43, 67-73.
[Birchfield 1998] Birchfield, N.B.; Latli, B.; Casida, J.E. Human protoporphyrinogen oxidase: Relation between the herbicide binding site and the flavin cofactor (1998), Biochemistry, 37, 6905-6910.
[Maneli 2003] Maneli, M.H.; Corrigall, A.V.; Klump, H.H.; Davids, L.M.; Kirsch, R.E.; Meissner, P.N. Kinetic and physical characterisation of recombinant wild-type and mutant human protoporphyrinogen oxidases (2003), Biochim. Biophys. Acta, 1650, 10-21.
[Morgan 2002] Morgan, R.R.; da, S.V.; Puy, H.; Deybach, J.C.; Elder, G.H. Functional studies of mutations in the human protoporphyrinogen oxidase gene in variegate porphyria (2002), Cell. Mol. Biol., 48, 79-82.
[von und zu Fraunberg 2002] von und zu Fraunberg, M.; Timonen, K.; Mustajoki, P.; Kauppinen, R. Clinical and biochemical characteristics and genotype-phenotype correlation in Finnish variegate porphyria patients (2002), Eur. J. Hum. Genet., 10, 649-657.
[D'Amato 2003] D'Amato, M.; Bonuglia, M.; Barile, S.; Griso, D.; Macri, A.; Biolcati, G. Genetic analysis of variegate porphyria (VP) in Italy: identification of six novel mutations in the protoporphyrinogen oxidase (PPOX) gene (2003), Hum. Mutat., 21, 448.
[Shepherd 2005] Shepherd, M.; Dailey, H.A. A continuous fluorimetric assay for protoporphyrinogen oxidase by monitoring porphyrin accumulation (2005), Anal. Biochem., 344, 115-121.
[Davids 2006] Davids, L.M.; Corrigall, A.V.; Meissner, P.N. Mitochondrial targeting of human protoporphyrinogen oxidase (2006), Cell Biol. Int., 30, 416-426.
[de Vooght 2008] de Vooght, K.M.; van Wijk, R.; van Solinge, W.W. GATA-1 binding sites in exon 1 direct erythroid-specific transcription of PPOX (2008), Gene, 409, 83-91.
[Jung 2008b] Jung, S.; Lee, H.J.; Lee, Y.; Kang, K.; Kim, Y.S.; Grimm, B.; Back, K. Toxic tetrapyrrole accumulation in protoporphyrinogen IX oxidase-overexpressing transgenic rice plants (2008), Plant Mol. Biol., 67, 535-546.
[Zhang 2009] Zhang, L.; Hao, G.F.; Tan, Y.; Xi, Z.; Huang, M.Z.; Yang, G.F. Bioactive conformation analysis of cyclic imides as protoporphyrinogen oxidase inhibitor by combining DFT calculations, QSAR and molecular dynamic simulations (2009), Bioorg. Med. Chem., 17, 4935-4942.
[Corrigall 2009] Corrigall, A.V.; Campbell, J.A.; Siziba, K.; Kirsch, R.E.; Meissner, P.N. The expression of protoporphyrinogen oxidase in human tissues (2009), Cell. Mol. Biol., 55, 89-95.
[Van Tuyll Van Serooskerke 2009] Van Tuyll Van Serooskerke, A.M.; Schneider-Yin, X.; Schimmel, R.J.; Bladergroen, R.S.; Poblete-Gutierrez, P.; Barman, J.; van Geel, M.; Frank, J.; Minder, E.I. Identification of a recurrent mutation in the protoporphyrinogen oxidase gene in Swiss patients with variegate porphyria: clinical and genetic implications (2009), Cell. Mol. Biol., 55, 96-101.
[Zhang 2010] Zhang, L.; Tan, Y.; Wang, N.X.; Wu, Q.Y.; Xi, Z.; Yang, G.F. Design, syntheses and 3D-QSAR studies of novel N-phenyl pyrrolidin-2-ones and N-phenyl-1H-pyrrol-2-ones as protoporphyrinogen oxidase inhibitors (2010), Bioorg. Med. Chem., 18, 7948-7956.
[Jiang 2010] Jiang, L.L.; Tan, Y.; Zhu, X.L.; Wang, Z.F.; Zuo, Y.; Chen, Q.; Xi, Z.; Yang, G.F. Design, synthesis, and 3D-QSAR analysis of novel 1,3,4-oxadiazol-2(3H)-ones as protoporphyrinogen oxidase inhibitors (2010), J. Agric. Food Chem., 58, 2643-2651.
[Zuo 2012] Zuo, Y.; Yang, S.G.; Jiang, L.L.; Hao, G.F.; Wang, Z.F.; Wu, Q.Y.; Xi, Z.; Yang, G.F. Quantitative structure-activity relationships of 1,3,4-thiadiazol-2(3H)-ones and 1,3,4-oxadiazol-2(3H)-ones as human protoporphyrinogen oxidase inhibitors (2012), Bioorg. Med. Chem., 20, 296-304.
[Jiang 2011] Jiang, L.L.; Zuo, Y.; Wang, Z.F.; Tan, Y.; Wu, Q.Y.; Xi, Z.; Yang, G.F. Design and syntheses of novel N-(benzothiazol-5-yl)-4,5,6,7-tetrahydro-1H-isoindole-1,3(2H)-dione and N-(benzothiazol-5-yl)isoindoline-1,3-dione as potent protoporphyrinogen oxidase inhibitors (2011), J. Agric. Food Chem., 59, 6172-6179.
[Hao 2013a] Hao, G.F.; Tan, Y.; Yang, S.G.; Wang, Z.F.; Zhan, C.G.; Xi, Z.; Yang, G.F. Computational and experimental insights into the mechanism of substrate recognition and feedback inhibition of protoporphyrinogen oxidase (2013), PLoS ONE, 8, e69198.
[Ferrer 2013] Ferrer, M.D.; Tauler, P.; Sureda, A.; Palacin, C.; Tur, J.A.; Pons, A. Antioxidants restore protoporphyrinogen oxidase in variegate porphyria patients (2013), Eur. J. Clin. Invest., 43, 668-678 .
[Hao 2014] Hao, G.F.; Tan, Y.; Xu, W.F.; Cao, R.J.; Xi, Z.; Yang, G.F. Understanding resistance mechanism of protoporphyrinogen oxidase-inhibiting herbicides insights from computational mutation scanning and site-directed mutagenesis (2014), J. Agric. Food Chem., 62, 7209-7215 .
[Hao 2013b] Hao, G.F.; Tan, Y.; Yang, S.G.; Wang, Z.F.; Zhan, C.G.; Xi, Z.; Yang, G.F. Computational and experimental insights into the mechanism of substrate recognition and feedback inhibition of protoporphyrinogen oxidase (2013), PLoS ONE, 8, e69198 .
[Wang 2021a] Wang, B.; Zhang, Z.; Zhu, H.; Niu, C.; Wen, X.; Xi, Z. The hydrogen bonding network involved Arg59 in human protoporphyrinogen IX oxidase is essential for enzyme activity (2021), Biochem. Biophys. Res. Commun., 557, 20-25 .
[Barker 2020] Barker, A.L.; Barnes, H.; Dayan, F.E. Conformation of the intermediates in the reaction catalyzed by protoporphyrinogen oxidase An in silico analysis (2020), Int. J. Mol. Sci., 21, 9495 .
[Jakubek 2021] Jakubek, M.; Masarik, M.; Briza, T.; Kaplanek, R.; Vesela, K.; Abramenko, N.; Martasek, P. PPO-inhibiting herbicides and structurally relevant Schiff bases Evaluation of inhibitory activities against human protoporphyrinogen oxidase (2021), Processes, 9, 1-16 .